MNXR183888: reaction in the MetaNetX namespace

Reaction: 6-deoxycathasterone (MNXM1371645) + Reduced flavin (MNXM728242) + O2 (MNXM735438) = Flavin (MNXM729101) + 6-deoxotyphasterol (MNXM732428) + H2O (WATER)
Not balanced or not checked.

The same reaction in each source database:
- ModelSEED rxn41163: O2 + 6-Deoxocathasterone + Reduced flavin = H2O + H+ + Flavin + 6-Deoxotyphasterol
